MNXR102939: Phospholipid: diacylglycerol acyltransferase (18:1(11Z))

Reaction: TG(18:1(11Z)/18:1(9Z)/18:1(11Z)) (MNXM135915) + 1-hexadecanoyl-sn-glycero-3-phosphate (MNXM732965) = 1,2-Diacyl-sn-glycerol (1-(11Z)-octadecenoyl,2-(9Z)-octadecenoyl, 18:1(11Z)/18:1(9Z)) (MNXM145566) + 1-hexadecanoyl,2-(11Z)-octadecenoyl-sn-glycerol 3-phosphate (MNXM145834)
Not balanced or not checked.

The same reaction in each source database:
- BiGG PLDAGAT18111Z1819Z18111Z1 (Phospholipid: diacylglycerol acyltransferase (18:1(11Z))): 1-hexadecanoyl-sn-glycerol 3-phosphate + Triacylglycerol (18:1(11Z)/18:1(9Z)/18:1(11Z)) = 1,2-Diacyl-sn-glycerol (1-(11Z)-octadecenoyl,2-(9Z)-octadecenoyl, 18:1(11Z)/18:1(9Z)) + 1-hexadecanoyl,2-(11Z)-octadecenoyl-sn-glycerol 3-phosphate
